Caption: Transcriptional evidence for metabolic differences between sessile (biofilm) and swimming (planktonic) modes of life. Genes encoding mixed acid fermentation enzymes are up-regulated in the biofilm (bottom part). As a result, two metabolites can be produced: acetyl-phosphate (acP) and acetate. The former can be used as a phospho-donor intermediate, while the later can be transformed to acetyl-CoA or released to the medium. They could be produced by fermentation of sugars via the Embden-Meyerhof-Parnas pathway to pyruvate, then to acetyl phosphate (acP) by pyruvate oxidase (PoxB), and finally to acetate by AckA. In contrast, genes encoding key TCA cycle enzymes are up-regulated in the swimming (planktonic) cells (top part; see also text for explanations). Circles indicate the name of the enzymes whose genes are being expressed in the Río Tinto samples (red, preferentially induced in biofilm; green, in planktonic cells; and yellow transcribed in both places). All of them have been identified in the L. ferrooxidans genome sequence draft (to be published elsewhere; see Additional file Table S2, and Additional file ). POR, pyruvate oxidoreductase system; Pta, phosphotransacetylase; Idh, NAD+ dependent isocitrate dehydrogenase; Acn, Aconitase; Mdh, Malate dehydrogenase; FumC, fumarate hydratase component C; SdhA, succinate dehydrogenase component A; SucCD, Succinate dehydrogenase; PpsA, phosphoenolpyruvate synthase; AccACD, acetyl-CoA carboxylase.
Paper: Environmental transcriptome analysis reveals physiological differences between biofilm and planktonic modes of life of the iron oxidizing bacteria Leptospirillum spp. in their natural microbial community. Mercedes Moreno-Paz, et al. BMC Genomics. 2010;11:404-404. PMC2996932, F4
Pathway figure: Transcriptional evidence for metabolic differences between sessile (biofilm) and swimming (planktonic) modes of life
